Pathway: lipopolysaccharide biosynthesis
Organism: Helicobacter pylori (strain DSM 105292 / G27)

Class: Bacterial outer membrane biogenesis

Member: 3-deoxy-manno-octulosonate cytidylyltransferase, gene kdsB (HPG27_210), UniProt B5Z9Z7, EC 2.7.7.38
  3-deoxy-alpha-D-manno-oct-2-ulosonate + CTP = CMP-3-deoxy-beta-D-manno-octulosonate + diphosphate [RHEA:23448]
  Location: Cytoplasm
  Function: Activates KDO (a required 8-carbon sugar) for incorporation into bacterial lipopolysaccharide in Gram-negative bacteria.
  Evidence for the pathway: by sequence model
